MetaCyc pathway: L-alanine biosynthesis III

2 reactions in ModelSEED biochemistry, ordered through shared intermediates.

1. rxn26037 | IscS | L-Cysteine + L-Cysteine-Desulfurases <=> L-Alanine + H+ + Persulfurated-L-cysteine-desulfurases | EC 2.8.1.7
2. rxn42413 | L-cysteine:[enzyme cysteine] sulfurtransferase | L-Cysteine + L-Cysteine-Desulfurases <=> L-Alanine + C15812

Classes: L-alanine Biosynthesis; Molybdenum Cofactor Biosynthesis; Thiazole Biosynthesis; Thiamine Biosynthesis; Nucleic Acid Processing; Proteinogenic Amino Acid Biosynthesis; Amino Acid Biosynthesis; Macromolecule Modification; Vitamin Biosynthesis; Cofactor, Prosthetic Group, Electron Carrier, and Vitamin Biosynthesis

Contained in: tRNA-uridine 2-thiolation (mammalian mitochondria); tRNA-uridine 2-thiolation (yeast mitochondria); tRNA-uridine 2-thiolation (thermophilic bacteria); tRNA-uridine 2-thiolation (cytoplasmic); superpathway of L-alanine biosynthesis; tRNA-uridine 2-thiolation (bacteria); thiazole biosynthesis II (aerobic bacteria); thiazole biosynthesis I (facultative anaerobic bacteria); superpathway of thiamine diphosphate biosynthesis II; molybdenum cofactor biosynthesis; superpathway of thiamine diphosphate biosynthesis I